PDIA6: pathway-derived functional interactions
Reactome functional interaction network. Organism: Homo sapiens.

PDIA6 acts on and is acted on by [activation, catalysis, same complex, shared input] FAM20C.
PDIA6 is acted on by [activation] FAM20A.